# polyamine oxidase (propane-1,3-diamine-forming)
EC 1.5.3.14
Class: Oxidoreductases > Acting on the CH-NH group of donors > With oxygen as acceptor
Systematic name: spermidine:oxygen oxidoreductase (propane-1,3-diamine-forming)
Also called: MPAO (ambiguous); maize PAO

[Reaction]
- spermidine + O2 + H2O = propane-1,3-diamine + 4-aminobutanal + H2O2

[Reactions in KEGG]
- Spermidine + Oxygen + H2O <=> 1,3-Diaminopropane + 4-Aminobutyraldehyde + Hydrogen peroxide (R01914)

[Substrates]
- spermidine; O2; H2O

[Products]
- propane-1,3-diamine; 4-aminobutanal; H2O2

[Pathways]
- Arginine and proline metabolism (map00330)
- beta-Alanine metabolism (map00410)
- Metabolic pathways (map01100)

[Comment]
- As the products of the reaction cannot be converted directly to other polyamines, this class of polyamine oxidases is considered to be involved in the terminal catabolism of polyamines [1]. This enzyme less efficiently catalyses the oxidation of N1-acetylspermine and spermine. A flavoprotein (FAD). Differs in specificity from EC 1.5.3.13 (N1-acetylpolyamine oxidase), EC 1.5.3.15 [N8-acetylspermidine oxidase (propane-1,3-diamine-forming)], EC 1.5.3.16 (spermine oxidase) and EC 1.5.3.17 (non-specific polyamine oxidase).

[Orthologs]
- polyamine oxidase (MPAO, PAO1, K13366): Arabidopsis PAO1

[History]
- EC 1.5.3.14 created 2009

[References]
- Tavladoraki P et al. Maize polyamine oxidase: primary structure from protein and cDNA sequencing. FEBS Lett 426:62-6 (1998) PMID:9598979
- Federico R et al. Oxidation of acetylpolyamines by maize polyamine oxidase. Phytochemistry 43:339-341 (1996)
